ModelSEED biochemistry: compounds

Peptide(-Leu) (cpd12645): formula C10H16N3O4R2, charge -1, mass 244.0; KEGG C05035
Peptide(-Lys) (cpd12646): formula C10H17N4O4R2, charge -1, mass 259.0; KEGG C05036
Peptide(-Phe) (cpd12647): formula C13H14N3O4R2, charge -1, mass 278.0; KEGG C05037
Peptide(-Trp) (cpd12648): formula C15H15N4O4R2, charge -1, mass 317.0; KEGG C05038
Peptide(-Tyr) (cpd12649): formula C13H14N3O5R2, charge -1, mass 294.0; KEGG C05039
Protein(Arg,Arg-Pro) (cpd12650): KEGG C05046
Protein(Arg-,Lys-,Phe-) (cpd12651): KEGG C05047
Protein(Gly-,Ala-,Val-,Leu-,Ile-) (cpd12652): KEGG C05048
Protein(Phe-,Leu) (cpd12653): KEGG C05049
cis-2-Enoyl-CoA (cpd12654): formula C24H34N7O17P3RS, charge -3, mass 818.0; KEGG C05056
cis-3-Enoyl-CoA (cpd12655): formula C25H35N7O17P3RS, charge -4, mass 832.0; SMILES */C=C\CC(=O)SCCNC(=O)CCNC(=O)[C@H](O)C(C)(C)COP(=O)([O-])OP(=O)([O-])OC[C@H]1O[C@@H](n2cnc3c(N)ncnc32)[C@H](O)[C@@H]1OP(=O)([O-])[O-]; KEGG C05057
rRNA(N6-methyladenine) (cpd12656): formula C21H29N5O16P2R2, charge -2, mass 671.0
trans-3-Enoyl-CoA (cpd12657): formula C25H35N7O17P3RS, charge -4, mass 832.0; SMILES */C=C/CC(=O)SCCNC(=O)CCNC(=O)[C@H](O)C(C)(C)COP(=O)([O-])OP(=O)([O-])OC[C@H]1O[C@@H](n2cnc3c(N)ncnc32)[C@H](O)[C@@H]1OP(=O)([O-])[O-]; KEGG C05067; reaction: (S)-3-Hydroxyacyl-CoA <=> H2O + trans-3-Enoyl-CoA (rxn07234)
GRI22222X (cpd12658): KEGG C05075
Sulphometuron methyl (cpd12659): KEGG C05085
Mucopolysaccharide (cpd12661): KEGG C05114; reaction: UDP-N-acetylglucosamine <=> Mucopolysaccharide (rxn05839)
(beta-D-Mannuronate)n (cpd12662): formula C6H8O7, charge 0, mass 194.0; reaction: (beta-D-Mannuronate)n <=> Alginate (rxn14315)
Teleocidin B-1 (cpd12663): formula C28H41N3O2, charge 0, mass 0.0; SMILES C=C[C@@]1(C)CC[C@@](C)(C(C)C)c2cc3c4c(c[nH]c4c21)C[C@@H](CO)NC(=O)[C@H](C(C)C)N3C; InChIKey PEYTUVXFLCCGCC-VCJXGGRGSA-N; synonyms (4S,7S,10S,13R)-13-Ethenyl-1,3,4,5,7,8,10,11,12,13-decahydro-4-(hydroxymethyl)-8,10,13-trimethyl-7,10-diisopropyl-6H-benzo[g][1,4]diazonino[7,6,5-cd]indol-6-one; KEGG C05150; MetaCyc CPD-18329
Salfredin (cpd12664): KEGG C05152
Peptidyl-aminoacyl-tRNA (cpd12666): formula C21H30N3O19P2R6, charge -1, mass 695.0; KEGG C05157; reaction: Peptidyl-tRNA + Aminoacyl-tRNA <=> H+ + tRNA + Peptidyl-aminoacyl-tRNA (rxn06764)
Protein aspartate (cpd12667): formula C5H5N2O4R2, charge -1, mass 159.0; KEGG C05169
Ferrocytochrome b-561 (cpd12669): KEGG C05183; reaction: H2O + CO + 2 Ferricytochrome b-561 <=> CO2 + 2 H+ + 2 Ferrocytochrome b-561 (rxn06766)
Ferrocytochrome c-552.5 (cpd12670): KEGG C05184
10-Hydroxydihydrochelirubine (cpd12671): KEGG C05192
Dihydroflavodoxin (cpd12672): KEGG C05196; reaction: S-Adenosyl-L-methionine + Dihydroflavodoxin + [Formate C-acetyltransferase]-glycine <=> L-Methionine + 5'-Deoxyadenosine + Flavodoxin semiquinone + [Formate C-acetyltransferase]-glycin-2-yl radical (rxn06768)
[Formate C-acetyltransferase]-glycine (cpd12673): formula C3H4N2O2R2, charge 0, mass 0.0; SMILES *NC(=O)CNC(*)=O; synonyms Protein glycine; [Enzyme]-glycine; [formate C acetyltransferase]-glycine; KEGG C05197; reaction: S-Adenosyl-L-methionine + Dihydroflavodoxin + [Formate C-acetyltransferase]-glycine <=> L-Methionine + 5'-Deoxyadenosine + Flavodoxin semiquinone + [Formate C-acetyltransferase]-glycin-2-yl radical (rxn06768)
Flavodoxin semiquinone (cpd12674): KEGG C05199; reaction: S-Adenosyl-L-methionine + Dihydroflavodoxin + [Formate C-acetyltransferase]-glycine <=> L-Methionine + 5'-Deoxyadenosine + Flavodoxin semiquinone + [Formate C-acetyltransferase]-glycin-2-yl radical (rxn06768)
[Cytochrome c] methionine (cpd12675): formula C6H10N2O2R2S, charge 0, mass 176.0; SMILES *NC(=O)[C@H](CCSC)NC(*)=O; synonyms [Cytochrome c] L-methionine; KEGG C05205; reaction: S-Adenosyl-L-methionine + [Cytochrome c] methionine <=> S-Adenosyl-homocysteine + [Cytochrome c] S-methylmethionine (rxn06769)
Histone-arginine (cpd12676): formula C7H14N5O2R2, charge 1, mass 202.0; SMILES *NC(=O)[C@H](CCC[NH+]=C(N)N)NC(*)=O; synonyms Histone L-arginine; KEGG C05206; reaction: S-Adenosyl-L-methionine + Histone-arginine <=> S-Adenosyl-homocysteine + H+ + Histone-N(omega)-methylarginine (rxn06770)
[Myelin basic protein]-arginine (cpd12677): formula C7H14N5O2R2, charge 1, mass 202.0; SMILES *NC(=O)[C@H](CCC[NH+]=C(N)N)NC(*)=O; synonyms [Myeline basic protein] L-arginine; KEGG C05207; reaction: S-Adenosyl-L-methionine + [Myelin basic protein]-arginine <=> S-Adenosyl-homocysteine + H+ + [Myelin basic protein]-N(omega)-methylarginine (rxn06771)
1-Radyl-2-acyl-sn-glycero-3-phospholipid (cpd12679): formula C3H6O6PR2, charge -1, mass 171.0; SMILES *OCC(O)COP(=O)([O-])O*; synonyms 1-Organyl-2-lyso-sn-glycero-3-phospholipid; KEGG C05217; reaction: 2-Acetyl-1-alkyl-sn-glycero-3-phosphocholine + 1-Radyl-2-acyl-sn-glycero-3-phospholipid <=> 1-Alkyl-sn-glycero-3-phosphocholine + 1-Radyl-2-acetyl-sn-glycero-3-phospholipid (rxn06773)
(2S)-2-Methylacyl-CoA (cpd12682): formula C24H35N7O17P3RS, charge -4, mass 820.0; SMILES *[C@H](C)C(=O)SCCNC(=O)CCNC(=O)[C@H](O)C(C)(C)COP(=O)([O-])OP(=O)([O-])OC[C@H]1O[C@@H](n2cnc3c(N)ncnc32)[C@H](O)[C@@H]1OP(=O)([O-])[O-]; KEGG C05232; reaction: (2S)-2-Methylacyl-CoA <=> (2R)-2-Methylacyl-CoA (rxn06774)
5-Methyltetrahydropteroyl-L-glutamate (cpd12684): KEGG C05236
Tetrahydropteroyl-L-glutamate (cpd12685): KEGG C05237
6-Hydroxy-2-oxohexanoate (cpd12686): KEGG C05242
Ubiquinone-0 (cpd12688): formula C9H10O4, charge 0, mass 0.0; SMILES COC1=C(OC)C(=O)C(C)=CC1=O; InChIKey UIXPTCZPFCVOQF-UHFFFAOYSA-N; synonyms 2,3-dimethoxy-5-methyl-1,4-benzoquinone; 2,3-dimethoxy-5-methyl-p-benzoquinone; 2,3-dimethoxy-5-methylbenzo-1,4-quinone; 2,3-dimethoxy-5-methylbenzoquinone; 2,3-dimethoxy-5-methylcyclohexa-2,5-diene-1,4-dione; 2-Methyl-4,5-dimethoxy-p-quinone; 2-methyl-4,5-dimethoxy-p-quinone; 2-methyl-5,6-dimethoxybenzoquinone; KEGG C05251; MetaCyc CPD0-1464; ChEBI 27906; reaction: H2O + Caffeine + Ubiquinone-0 => 1,3,7-Trimethyluric acid + 2,3-dimethoxy-5-methyl-1,4-benzoquinol (rxn49807)
(S)-3-Hydroxycapryloyl-CoA (cpd12690): BiGG 3hocoa; reaction: (S)-3-Hydroxycapryloyl-CoA <=> (R)-3-Hydroxycapryloyl-CoA (rxn06778)
Ferricytochrome b-561 (cpd12694): KEGG C05305; reaction: H2O + CO + 2 Ferricytochrome b-561 <=> CO2 + 2 H+ + 2 Ferrocytochrome b-561 (rxn06766)
Ferricytochrome c-552.5 (cpd12696): KEGG C05310
[Formate C-acetyltransferase]-glycin-2-yl radical (cpd12697): formula C3H3N2O2R2, charge 0, mass 0.0; SMILES *NC(=O)[CH]NC(*)=O; synonyms Protein glycin-2-yl radical; [Enzyme]-glycin-2-yl radical; [formate C acetyltransferase]-glycin -2-yl radical; KEGG C05312; reaction: S-Adenosyl-L-methionine + Dihydroflavodoxin + [Formate C-acetyltransferase]-glycine <=> L-Methionine + 5'-Deoxyadenosine + Flavodoxin semiquinone + [Formate C-acetyltransferase]-glycin-2-yl radical (rxn06768)
[Cytochrome c] S-methylmethionine (cpd12698): formula C7H13N2O2R2S, charge 1, mass 191.0; SMILES *NC(=O)[C@H](CC[S+](C)C)NC(*)=O; synonyms [Cytochrome c] S-methyl-L-methionine; KEGG C05319; reaction: S-Adenosyl-L-methionine + [Cytochrome c] methionine <=> S-Adenosyl-homocysteine + [Cytochrome c] S-methylmethionine (rxn06769)
Histone-N(omega)-methylarginine (cpd12699): formula C8H16N5O2R2, charge 1, mass 216.0; SMILES *NC(=O)[C@H](CCC[NH+]=C(N)NC)NC(*)=O; synonyms Histone N(omega)-methyl-L-arginine; KEGG C05320; reaction: S-Adenosyl-L-methionine + Histone-arginine <=> S-Adenosyl-homocysteine + H+ + Histone-N(omega)-methylarginine (rxn06770)
[Myelin basic protein]-N(omega)-methylarginine (cpd12700): formula C8H16N5O2R2, charge 1, mass 216.0; SMILES *NC(=O)[C@H](CCC[NH+]=C(N)NC)NC(*)=O; synonyms [Myeline basic protein] N(omega)-methyl-L-arginine; KEGG C05321; reaction: S-Adenosyl-L-methionine + [Myelin basic protein]-arginine <=> S-Adenosyl-homocysteine + H+ + [Myelin basic protein]-N(omega)-methylarginine (rxn06771)
Purine mononucleotide (cpd12701): formula C10H11N4O7P, charge -2, mass 331.0; SMILES O=P([O-])([O-])OC[C@H]1O[C@@H](n2cnc3cncnc32)[C@H](O)[C@@H]1O; InChIKey MCWDCZIDTUQRHK-FDDDBJFASA-L; KEGG C05325; reaction: PPi + Nebularine <=> Phosphate + H+ + Purine mononucleotide (rxn06458)
Uridylyl-[protein-PII] (cpd12702): formula C19H20N4O11PR2, charge -1, mass 0.0; SMILES *NC(=O)[C@H](Cc1ccc(OP(=O)([O-])OC[C@H]2O[C@@H](n3ccc(=O)[nH]c3=O)[C@H](O)[C@@H]2O)cc1)NC(*)=O; synonyms P-II-UMP; Uridylylated nitrogen regulatory protein P-II; KEGG C05326; reaction: UTP + [Protein-PII] <=> PPi + Uridylyl-[protein-PII] (rxn06776)
(2R)-2-Methylacyl-CoA (cpd12703): formula C24H35N7O17P3RS, charge -4, mass 820.0; SMILES *[C@@H](C)C(=O)SCCNC(=O)CCNC(=O)[C@H](O)C(C)(C)COP(=O)([O-])OP(=O)([O-])OC[C@H]1O[C@@H](n2cnc3c(N)ncnc32)[C@H](O)[C@@H]1OP(=O)([O-])[O-]; KEGG C05329; reaction: (2S)-2-Methylacyl-CoA <=> (2R)-2-Methylacyl-CoA (rxn06774)
Allosamidine (cpd12705): formula C25H43N4O14, charge 1, mass 622.0; SMILES CC(=O)N[C@H]1[C@H](O[C@H]2[C@@H](O)[C@@H](NC(C)=O)[C@H](O[C@H]3[C@H](O)[C@H]4[NH+]=C(N(C)C)O[C@H]4[C@@H]3CO)O[C@@H]2CO)O[C@H](CO)[C@@H](O)[C@H]1O; InChIKey MDWNFWDBQGOKNZ-XYUDZHFQSA-O; synonyms allosamidin; KEGG C05346; MetaCyc CPD-19387
Phosphonoacetohydroxamate (cpd12706): KEGG C05347
Phosphoglycolohydroxamate (cpd12707): formula C2H4NO6P, charge -2, mass 0.0; SMILES O=C(COP(=O)([O-])[O-])NO; InChIKey BAXHHWZKQZIJID-UHFFFAOYSA-L; synonyms PGH; KEGG C05348; MetaCyc CPD0-1102
Phenylsulfamidate (cpd12708): synonyms N-Phenylsulfamate; Phenylamide sulfate; KEGG C05351
Cyclopropylcarbinyl cation (cpd12709): formula C4H8, charge 0, mass 0.0; SMILES CC1CC1; InChIKey VNXBKJFUJUWOCW-UHFFFAOYSA-N; KEGG C05354
alpha-Phosphono sulfonate triacid (cpd12710): KEGG C05355
E-Coniferyl alcohol (cpd12715): formula C10H12O3, charge 0, mass 0.0; KEGG C05365
2-Naphthylamide sulfate (cpd12717): KEGG C05367
Octylamide sulfate (cpd12718): KEGG C05369
29-MOS (cpd12719): KEGG C05373
Aminosugars (cpd12720): synonyms Aminosugar; KEGG C05383; reaction: Glucosaminate <=> Aminosugars (rxn06642)
Oligouronides (cpd12721): formula C12H14O12, charge -2, mass 350.0; reaction: Alginate <=> Oligouronides (rxn06460)
3-Deoxy-D-manno-octulosono-lipid(A) (cpd12722): KEGG C05393
2-Dehydro-3-deoxy-D-alabinonate (cpd12724): KEGG C05407
alpha-D-Ribose 1-diphosphate (cpd12728): KEGG C05511
Urate-3-ribonucleoside (cpd12729): formula C10H12N4O7, charge 0, mass 300.0; SMILES O=c1[nH]c2c(=O)[nH]c(=O)n([C@@H]3O[C@H](CO)[C@@H](O)[C@H]3O)c2[nH]1; InChIKey MFGPUMDDJCTHOI-UMMCILCDSA-N; synonyms 3-beta-D-ribofuranosyl-7,9-dihydro-1H-purine-2,6,8(3H)-trione; 3-ribosyluric acid; 7,9-dihydro-3-beta-D-ribofuranosyl-1H-purine-2,6,8(3H)-trione; Uric acid ribonucleoside; urate 3-ribonucleoside; urate D-ribonucleoside; urate-D-ribonucleoside; urate-ribonucleoside; KEGG C05513; MetaCyc URATE-3-RIBONUCLEOSIDE; ChEBI 50547; reaction: Phosphate + Urate-3-ribonucleoside => Urate + Ribose 1-phosphate (rxn06205)
5-Aminomethyldihydrolipoylprotein (cpd12730): 
Aminoacyl-L-methionine (cpd12731): KEGG C05524; reaction: H2O + Aminoacyl-L-methionine <=> L-Methionine (rxn05885)
SO2 (cpd12733): BiGG so2; reaction: 3-Sulfinopyruvate <=> Pyruvate + SO2 (rxn06801)
3-Dehydroxycarnitine (cpd12735): reaction: 3-Dehydroxycarnitine <=> Carnitine (rxn06162)
Aminoadip. (cpd12739): KEGG C05555
Copachrome (cpd12743): KEGG C05605
Lipophosphonoglycan (cpd12748): KEGG C05677; reaction: Lipophosphonoglycan <=> 1-Hydroxy-2-aminoethylphosphonate (rxn06814)
O-Phosphorylhomoserine (cpd12751): formula C4H8NO6P, charge -2, mass 198.0; SMILES [NH3+]C(CCOP(=O)([O-])[O-])C(=O)[O-]; InChIKey FXDNYOANAXWZHG-UHFFFAOYSA-L; KEGG C05702; reaction: Selenocysteine + O-Phosphorylhomoserine <=> Phosphate + Selenocystathionine (rxn06820)
3',5'-Adenosine 5'-diphosphate (cpd12752): reaction: NADPH + 3'-Phosphoadenylylselenate <=> NADP + Selenite + 3',5'-Adenosine 5'-diphosphate (rxn06819)
Reduced methylene blue (cpd12758): formula C16H19N3S, charge 0, mass 0.0; SMILES CN(C)c1ccc2c(c1)Sc1cc(N(C)C)ccc1N2; InChIKey QTWZICCBKBYHDM-UHFFFAOYSA-N; synonyms Leucomethylene blue; KEGG C05721